ak9 (ZFIN:ZDB-GENE-041014-337)
GO-CAM causal activity model. Organism: Danio rerio.

Annotated activities:
- ak9 acts causally upstream of or within cilium movement [mutant phenotype: PMID 25139857]
Other statements:
- ak9 (located in cytoplasm) [direct assay: PMID 25139857]